Curated chemical-gene interactions, Comparative Toxicogenomics Database
Organism: Canis lupus familiaris

Effects on cell and tissue processes:
- Atropine promotes the reaction [[Xylazine co-treated with the compound] results in decreased regulation of blood pressure], in Heart Ventricles (PMID 3421774)
- Atropine promotes the reaction [[Xylazine co-treated with the compound] results in decreased regulation of blood pressure], in Aorta (PMID 3421774)
- [Xylazine co-treated with the compound] results in decreased regulation of blood pressure, in Heart Ventricles (PMID 3421774)
- [Xylazine co-treated with the compound] results in decreased regulation of blood pressure, in Aorta (PMID 3421774)
- Atropine promotes the reaction [Propranolol inhibits the reaction [the compound results in increased regulation of heart rate]], in Heart (PMID 1151766)
- Atropine promotes the reaction [[Xylazine co-treated with the compound] results in increased regulation of heart rate], in Heart (PMID 3421774)
- the compound results in increased regulation of heart rate, in Heart (PMID 10485788, 1151766)
- [Oxygen deficiency co-treated with the compound] results in increased regulation of heart rate, in Heart (PMID 10485788)
- Propranolol inhibits the reaction [the compound results in increased regulation of heart rate], in Heart (PMID 1151766)
- [Xylazine co-treated with the compound] results in increased regulation of heart rate, in Heart (PMID 3421774)

Compound: Ketamine (MeSH D007649)
